Sphingolipid metabolism in Xenopus tropicalis (Western clawed frog) (Silurana tropicalis)

Class: Lipid metabolism

Member: Serine palmitoyltransferase small subunit A, gene sptssa, UniProt Q6DFT6
  Location: Endoplasmic reticulum membrane; Multi-pass membrane protein
  Function: Component of the serine palmitoyltransferase multisubunit enzyme (SPT) that catalyzes the initial and rate-limiting step in sphingolipid biosynthesis by condensing L-serine and activated acyl-CoA (most commonly palmitoyl-CoA) to form long-chain bases. The SPT complex is composed of SPTLC1, SPTLC2 or SPTLC3 and SPTSSA or SPTSSB. Within this complex, the heterodimer consisting of SPTLC1 and SPTLC2/SPTLC3 forms the catalytic core. Within the SPT complex, SPTSSA stimulates the catalytic activity and plays a role in substrate specificity, which depends upon the overall complex composition. The SPTLC1-SPTLC2-SPTSSA complex shows a strong preference for C16-CoA substrate, while the SPTLC1-SPTLC3-SPTSSA isozyme uses both C14-CoA and C16-CoA as substrates, with a slight preference for C14-CoA. Independently of its action as a SPT component, may be involved in MBOAT7 localization to mitochondria-associated membranes, a membrane bridge between the endoplasmic reticulum and mitochondria, may hence affect MBOAT7-catalyzed incorporation of arachidonic acid into phosphatidylinositol.
Member: Serine palmitoyltransferase small subunit B, gene sptssb, UniProt B0S4Q1
  Location: Endoplasmic reticulum membrane; Multi-pass membrane protein
  Function: Component of the serine palmitoyltransferase multisubunit enzyme (SPT) that catalyzes the initial and rate-limiting step in sphingolipid biosynthesis by condensing L-serine and activated acyl-CoA (most commonly palmitoyl-CoA) to form long-chain bases. The SPT complex is composed of SPTLC1, SPTLC2 or SPTLC3 and SPTSSA or SPTSSB. Within this complex, the heterodimer consisting of SPTLC1 and SPTLC2/SPTLC3 forms the catalytic core. Within the SPT complex, SPTSSB stimulates the catalytic activity and plays a role in substrate specificity. SPT complexes with this subunit showing a preference for longer acyl-CoAs. The SPTLC1-SPTLC2-SPTSSB complex shows a strong preference for C18-CoA substrate, while the SPTLC1-SPTLC3-SPTSSB isozyme displays an ability to use a broader range of acyl-CoAs, without apparent preference.
Member: Alpha-N-acetylneuraminide alpha-2,8-sialyltransferase, gene st8sia1, UniProt Q6DNG6, EC 2.4.3.8
  an N-acetyl-alpha-neuraminyl-(2->3)-beta-D-galactosyl derivative + CMP-N-acetyl-beta-neuraminate = an N-acetyl-alpha-neuraminyl-(2->8)-N-acetyl-alpha-neuraminyl-(2->3)-beta-D-galactosyl derivative + CMP + H(+) [RHEA:19313]
  a ganglioside GM3 (d18:1(4E)) + CMP-N-acetyl-beta-neuraminate => a ganglioside GD3 (d18:1(4E)) + CMP + H(+) [RHEA:41760]
  a ganglioside GD3 (d18:1(4E)) + CMP-N-acetyl-beta-neuraminate => a ganglioside GT3 (d18:1(4E)) + CMP + H(+) [RHEA:41764]
  a ganglioside GD1a (d18:1(4E)) + CMP-N-acetyl-beta-neuraminate => a ganglioside GT1a (d18:1(4E)) + CMP + H(+) [RHEA:41768]
  a ganglioside GT1b (d18:1(4E)) + CMP-N-acetyl-beta-neuraminate => a ganglioside GQ1b (d18:1(4E)) + CMP + H(+) [RHEA:41772]
  a ganglioside GM1b (d18:1(4E)) + CMP-N-acetyl-beta-neuraminate => a ganglioside GD1c (d18:1(4E)) + CMP + H(+) [RHEA:47576]
  a ganglioside GD3 + CMP-N-acetyl-beta-neuraminate => a ganglioside GT3 + CMP + H(+) [RHEA:77295]
  [alpha-N-acetylneuraminyl-(2->8)](n)-alpha-N-acetylneuraminyl-(2->8)-alpha-N-acetylneuraminyl-(2->3)-beta-D-galactosyl-(1->4)-beta-D-glucosyl-(1<->1)-ceramide + CMP-N-acetyl-beta-neuraminate => [alpha-N-acetylneuraminyl-(2->8)](n+1)-alpha-N-acetylneuraminyl-(2->8)-alpha-N-acetylneuraminyl-(2->3)-beta-D-galactosyl-(1->4)-beta-D-glucosyl-(1<->1)-ceramide + CMP + H(+) [RHEA:77371]
  Location: Golgi apparatus membrane; Single-pass type II membrane protein
  Evidence for the pathway: by similarity
Member: Ceramide glucosyltransferase, gene ugcg, UniProt Q5BL38, EC 2.4.1.80
  an N-acylsphing-4-enine + UDP-alpha-D-glucose = a beta-D-glucosyl-(1<->1')-N-acylsphing-4-enine + UDP + H(+) [RHEA:12088]
  UDP-alpha-D-xylose + an N-acylsphing-4-enine => a beta-D-xylosyl-(1<->1')-N-acylsphing-4-enine + UDP + H(+) [RHEA:70243]
  N-(9Z-octadecenoyl)-sphing-4-enine + UDP-alpha-D-xylose => beta-D-xylosyl-(1<->1')-N-(9Z-octadecenoyl)-sphing-4-enine + UDP + H(+) [RHEA:70247]
  Location: Golgi apparatus membrane; Multi-pass membrane protein
  Function: Participates in the initial step of the glucosylceramide-based glycosphingolipid/GSL synthetic pathway at the cytosolic surface of the Golgi. Catalyzes the transfer of glucose from UDP-glucose to ceramide to produce glucosylceramide/GlcCer (such as beta-D-glucosyl-(1<->1')-N-acylsphing-4-enine). Glucosylceramide is the core component of glycosphingolipids/GSLs, amphipathic molecules consisting of a ceramide lipid moiety embedded in the outer leaflet of the membrane, linked to one of hundreds of different externally oriented oligosaccharide structures. Glycosphingolipids are essential components of membrane microdomains that mediate membrane trafficking and signal transduction. They are implicated in many fundamental cellular processes, including growth, differentiation, migration, morphogenesis, cell-to-cell and cell-to-matrix interactions (By similarity). Catalyzes the synthesis of xylosylceramide/XylCer (such as beta-D-xylosyl-(1<->1')-N-acylsphing-4-enine) using UDP-Xyl as xylose donor (By similarity).
  Evidence for the pathway: by similarity
